Receptor: Ccr1
Organism: Mus musculus
Protein name: C-C chemokine receptor type 1

Ligands in cell-cell communication lists:
1. Ccl5 (C-C motif chemokine 5): listed by Baccin 2020, Cain 2020, CellChatDB v2, CellTalkDB, ConnectomeDB2025, Ding 2016, LIANA mouse consensus, NicheNet v1, Yuzwa 2016; CCL signalling; secreted signaling; KEGG: mmu04060; inferred from the human pair; Chemokine; secreted ligand; curators' verdict: correct; PMID 17641205, 11116158, 12270118, 14637022, 9289016, 9624164, 8530354, 7545673
2. Ccl7 (C-C motif chemokine 7): listed by Baccin 2020, Cain 2020, CellChatDB v2, CellTalkDB, ConnectomeDB2025, Ding 2016, NicheNet v1, OmniPath ligrecextra, Yuzwa 2016; CCL signalling; secreted signaling; KEGG: mmu04060; inferred from the human pair; stimulation; Chemokine; secreted ligand; curators' verdict: correct; PMID 27956527, 31096719, 30567735, 7545673, 8530354, 12381680, 11994538, 9115216, 22633458, 9336350, 14991608, 10699158, 23846739
3. Ccl4 (C-C motif chemokine 4): listed by Baccin 2020, Cain 2020, CellTalkDB, Ding 2016, LIANA mouse consensus, NicheNet v1, OmniPath ligrecextra, Yuzwa 2016; inhibition; Chemokine; secreted ligand; curators' verdict: correct; PMID 7594543, 12070155, 12381680, 15240137, 8530354, 10910894, 10699158, 7545673
4. Ccl3 (C-C motif chemokine 3): listed by Baccin 2020, Cain 2020, CellChatDB v2, CellTalkDB, NicheNet v1, OmniPath ligrecextra, Yuzwa 2016; CCL signalling; secreted signaling; KEGG: mmu04060; stimulation; Chemokine; secreted ligand; curators' verdict: correct; PMID 23059626, 8530354, 7622448, 12381680, 20219869, 11170631, 7545673, 10660125, 9115216, 10202040, 11449371, 9687537, 9169459, 10910894, 22633458, 10498628, 9336350, 10699158, 9624164, 10488147, 23765404, 9207005, 10734056
5. Ccl8 (C-C motif chemokine 8): listed by Baccin 2020, Cain 2020, CellChatDB v2, CellTalkDB, ConnectomeDB2025, NicheNet v1, Yuzwa 2016; CCL signalling; secreted signaling; KEGG: mmu04060; inferred from the human pair; Chemokine; secreted ligand; curators' verdict: correct; PMID 9115216, 28362325
6. Ccl2 (C-C motif chemokine 2): listed by Cain 2020, ConnectomeDB2025, Ding 2016, LIANA mouse consensus, NicheNet v1, Yuzwa 2016; inferred from the human pair; PMID 7679328
7. Ccl9 (C-C motif chemokine 9): listed by Baccin 2020, CellChatDB v2, CellTalkDB, ConnectomeDB2025, OmniPath ligrecextra; CCL signalling; secreted signaling; KEGG: mmu04060; stimulation; Chemokine; secreted ligand; curators' verdict: correct; PMID 12397598, 20616008, 9558365, 12381680, 22633458, 9886417, 10660125, 10699158, 16304045
8. Ccl12 (C-C motif chemokine 12): listed by Baccin 2020, LIANA mouse consensus, NicheNet v1, OmniPath ligrecextra; stimulation; Chemokine; secreted ligand; curators' verdict: not expressed; PMID 8631787, 7679328, 9115216, 10699158
9. Ccl26: listed by Baccin 2020, Cain 2020, NicheNet v1, Yuzwa 2016; predicted; Chemokine; secreted ligand; curators' verdict: not expressed; PMID 15039444
10. Ccl6 (C-C motif chemokine 6): listed by Baccin 2020, CellChatDB v2, CellTalkDB, ConnectomeDB2025; CCL signalling; secreted signaling; KEGG: mmu04060; Chemokine; secreted ligand; curators' verdict: correct; PMID 31551151, 14734772, 33640900, 9346309, 9886417, 12381680, 9558365, 10660125
11. Pf4 (Platelet factor 4): listed by CellTalkDB, ConnectomeDB2025, NicheNet v1; inferred from the human pair; predicted; PMID 29930254
12. CCL23: listed by Ding 2016, Yuzwa 2016
13. Ccl1 (C-C motif chemokine 1): listed by NicheNet v1, Yuzwa 2016; predicted
14. Ccl28 (C-C motif chemokine 28): listed by NicheNet v1, OmniPath ligrecextra; predicted; stimulation
15. Agt (Angiotensinogen): listed by NicheNet v1; predicted
16. Anxa1 (Annexin A1): listed by NicheNet v1; predicted
17. Apln (Apelin): listed by NicheNet v1; predicted
18. App (Amyloid-beta precursor protein): listed by NicheNet v1; predicted
19. C3 (Complement C3): listed by NicheNet v1; predicted
20. CCL14: listed by Yuzwa 2016
21. CCL15: listed by Yuzwa 2016
22. CCL16: listed by Yuzwa 2016
23. CCL3L1: listed by Yuzwa 2016
24. CCL3L3: listed by Yuzwa 2016
25. Ccl11 (Eotaxin): listed by OmniPath ligrecextra; stimulation; PMID 8530354, 12381680, 11994538, 7545673, 9115216, 22633458, 9336350, 14991608, 10699158, 23846739
26. Ccl19 (C-C motif chemokine 19): listed by NicheNet v1; predicted
27. Ccl20 (C-C motif chemokine 20): listed by NicheNet v1; predicted
28. Ccl21a (C-C motif chemokine 21a): listed by NicheNet v1; predicted
29. Ccl25 (C-C motif chemokine 25): listed by NicheNet v1; predicted
30. Cort (Cortistatin): listed by NicheNet v1; predicted
31. Cxcl1 (Growth-regulated alpha protein): listed by NicheNet v1; predicted
32. Cxcl10 (C-X-C motif chemokine 10): listed by NicheNet v1; predicted
33. Cxcl11 (C-X-C motif chemokine 11): listed by NicheNet v1; predicted
34. Cxcl12 (Stromal cell-derived factor 1): listed by NicheNet v1; predicted
35. Cxcl13 (C-X-C motif chemokine 13): listed by NicheNet v1; predicted
36. Cxcl16 (C-X-C motif chemokine 16): listed by NicheNet v1; predicted
37. Cxcl2 (C-X-C motif chemokine 2): listed by NicheNet v1; predicted
38. Cxcl5 (C-X-C motif chemokine 5): listed by NicheNet v1; predicted
39. Cxcl9 (C-X-C motif chemokine 9): listed by NicheNet v1; predicted
40. F8VQM2: listed by OmniPath ligrecextra; stimulation; PMID 22633458, 15039444
41. Gal (Galanin peptides): listed by NicheNet v1; predicted
42. Gm13306: listed by NicheNet v1; predicted
43. Hc: listed by NicheNet v1; predicted
44. Hebp1 (Heme-binding protein 1): listed by NicheNet v1; predicted
45. Insl5 (Insulin-like peptide INSL5): listed by NicheNet v1; predicted
46. Kng1 (Kininogen-1): listed by NicheNet v1; predicted
47. Nms (Neuromedin-S): listed by NicheNet v1; predicted
48. Nmu (Neuromedin-U): listed by NicheNet v1; predicted
49. Npb (Neuropeptide B): listed by NicheNet v1; predicted
50. Npw: listed by NicheNet v1; predicted
51. Npy (Pro-neuropeptide Y): listed by NicheNet v1; predicted
52. Pdyn (Proenkephalin-B): listed by NicheNet v1; predicted
53. Penk (Proenkephalin-A): listed by NicheNet v1; predicted
54. Pmch (Pro-MCH): listed by NicheNet v1; predicted
55. Pnoc (Prepronociceptin): listed by NicheNet v1; predicted
56. Pomc (Pro-opiomelanocortin): listed by NicheNet v1; predicted
57. Ppbp: listed by NicheNet v1; predicted
58. Ppy (Pancreatic polypeptide prohormone): listed by NicheNet v1; predicted
59. Pyy (Peptide YY): listed by NicheNet v1; predicted
60. Rln3 (Relaxin-3): listed by NicheNet v1; predicted
61. Saa1 (Serum amyloid A-1 protein): listed by NicheNet v1; predicted
62. Sst (Somatostatin): listed by NicheNet v1; predicted